Caption: Metformin, an FDA approved drug for type-II diabetes as a potential combination therapy for Tuberculosis with existing antibiotics. a) Antibiotic targeting mycolic acid biosynthesis; b) systems-level changes resulting into the reduction of flux carrying capacity of glycolysis and citric acid cycle c) resulting re-routing of metabolic fluxes through de novo NAD biosynthesis pathway and electron transport through NDH-I d) possibility of targeting NDH-I with metformin.
Paper: Metformin as a potential combination therapy with existing front-line antibiotics for Tuberculosis. Rohit Vashisht, et al. J Transl Med. 2015;13:83. PMC4359515, F1
Pathway figure: Metformin, an FDA approved drug for type-II diabetes as a potential combination therapy for Tuberculosis with existing antibiotics
